Organism: Rattus norvegicus
Source: UbiBrowser, known E3 ligase substrates

Substrates (1):
- Tfrc (transferrin receptor): PMID 22199232

E3 family: RING
E3 ubiquitin ligase: Marchf2 (membrane associated ring-CH-type finger 2)
